Reaction: H(+) + 12-oxo-c-LTB3 + NADPH = NADP(+) + 11,12-dihydro-(12R)-hydroxyleukotriene C4(2-)
Mass and charge balanced.
Compounds:
- H(+) (MNXM1; mnx:PROTON), H, charge 1, SMILES [H+]
- 12-oxo-c-LTB3 (MNXM729333; biggM:CE5531), C30H45N3O10S, charge -2, SMILES CCCCC/C=C\CC(=O)C/C=C/C=C/[C@H](SC[C@@H]([NH+]=C([O-])CC[C@@H]([NH3+])C(=O)[O-])C([O-])=[NH+]CC(=O)[O-])[C@H](O)CCCC(=O)[O-]
- NADPH (MNXM738702; chebi:57783), C21H26N7O17P3, charge -4, SMILES NC(=O)C1=CN([C@@H]2O[C@H](COP(=O)([O-])OP(=O)([O-])OC[C@H]3O[C@@H](N4C=NC5=C4N=CN=C5N)[C@H](OP(=O)([O-])[O-])[C@@H]3O)[C@@H](O)[C@H]2O)C=CC1
- NADP(+) (MNXM5; chebi:58349), C21H25N7O17P3, charge -3, SMILES NC(=O)C1=CC=C[N+]([C@@H]2O[C@H](COP(=O)([O-])OP(=O)([O-])OC[C@H]3O[C@@H](N4C=NC5=C4N=CN=C5N)[C@H](OP(=O)([O-])[O-])[C@@H]3O)[C@@H](O)[C@H]2O)=C1
- 11,12-dihydro-(12R)-hydroxyleukotriene C4(2-) (MNXM729325; chebi:133441), C30H47N3O10S, charge -2, SMILES CCCCC/C=C\C[C@@H](O)C/C=C/C=C/[C@@H](SC[C@H](NC(=O)CC[C@H]([NH3+])C(=O)[O-])C(=O)NCC(=O)[O-])[C@@H](O)CCCC(=O)[O-]

The same reaction in each source database:
- BiGG: Nicotinamide adenine dinucleotide phosphate + 10,11-dihydro-12R-hydroxy-leukotriene C4 = H+ + Nicotinamide adenine dinucleotide phosphate - reduced + 12-oxo-c-LTB3

Names: RE1819

Source identifiers: BiGG RE1819C, BiGG RE1819M, BiGG RE1819X
MetaNetX MNXR103552
